synaptotagmin-13
KEGG ortholog K19913
Symbol: SYT13

[Functional classification]
- KEGG Orthology (KO) > Brite Hierarchies > Protein families: genetic information processing > Membrane trafficking
- Membrane trafficking > Exocytosis > Calcium ion-dependent exocytosis > Synaptotagmins

[Genes in model organisms]
- Homo sapiens (human): SYT13
- Mus musculus (house mouse): Syt13
- Rattus norvegicus (rat): Syt13
- Danio rerio (zebrafish): syt13

[Cross-references]
- GO: 0005544

[References]
- Fukuda M and Mikoshiba K. Characterization of KIAA1427 protein as an atypical synaptotagmin (Syt XIII). Biochem J 354:249-57 (2001) doi:10.1042/bj3540249
